Set: ATIAS_0.3NETWORK_CLUSTER_13
Species: Arabidopsis thaliana
Database: PlantGSEA
Description: Enriched GO terms: plastid; plastid organization and biogenesis  from  Atias et al. BMC Syst Biol. 2009; 3: 86
Collection: other

Genes (83):
APG2, APG3, APO2, AT1G02150, AT1G05140, AT1G22630, AT1G26460, AT1G29700, AT1G48460, AT1G49975, AT1G62250, AT1G66100, AT1G68660, AT1G71480, AT1G73110, AT1G77060, AT2G14880, AT2G24060, AT2G29310, AT2G31040, AT2G41950, AT3G25660, AT3G59040, AT4G10300, AT4G11175,
AT4G26860, AT4G30690, AT4G31530, AT4G32190, AT4G33666, AT5G22340, AT5G23250, AT5G42765, AT5G46420, AT5G46580, ATWHY2, CARB, CGLD27, COL2, COL4, CP12-2, CPN60B, CRR21, CRR42, DFD, EMB1865, EMB3108, F2KP, FADA, FAP3,
FBP, FLN1, FTSH12, ftsh9, GLDP2, GR, GSA2, HEMA1, J2, LPA2, MAP1D, MFP1, NDA1, NDPK2, NFU3, NPQ1, OASB, PDE312, PDF1B, PDS3, PHOT2, PIL6, PnsL3, Pnsl5, PPT2,
PTAC12, PTAC13, RIP1, SIG4, SIGA, SIGF, STO, SULA
